Organism: Staphylococcus aureus (strain USA300 / TCH1516)

Sub-pathway: L-methionine from L-homocysteine (MetE route)
Step 1 of 1: 5-methyltetrahydropteroyltriglutamate--homocysteine methyltransferase, gene metE (USA300HOU_0377), UniProt A8YZI1, EC 2.1.1.14
  5-methyltetrahydropteroyltri-L-glutamate + L-homocysteine = tetrahydropteroyltri-L-glutamate + L-methionine [RHEA:21196]
  Cofactors: Zn(2+)
  Evidence for the pathway: by sequence model

Pathway: L-methionine biosynthesis via de novo pathway (amino-acid biosynthesis) in Staphylococcus aureus (strain USA300 / TCH1516).
